RHEA:23604: kievitone hydratase

Enzyme classification: EC 4.2.1.95, kievitone hydratase
Equation: kievitone hydrate = kievitone + H2O
Participants:
- kievitone hydrate: CHEBI:17529; formula C20H22O7, charge 0; SMILES CC(C)(O)CCc1c(O)cc(O)c2c1OCC(c1ccc(O)cc1O)C2=O
- kievitone: CHEBI:16832; formula C20H20O6, charge 0; SMILES CC(C)=CCc1c(O)cc(O)c2c1OCC(c1ccc(O)cc1O)C2=O
- H2O [water]: CHEBI:15377; formula H2O, charge 0; SMILES O
Reaction SMILES (left to right): CC(C)(O)CCC1=C2OCC(C3=C(O)C=C(O)C=C3)C(=O)C2=C(O)C=C1O>>CC(C)=CCC1=C2OCC(C3=C(O)C=C(O)C=C3)C(=O)C2=C(O)C=C1O.[H]O[H]
Status: approved, chemically balanced.
Gene Ontology function: GO:0050015 kievitone hydratase activity
Cross-references: MetaCyc KIEVITONE-HYDRATASE-RXN; KEGG R03622

Enzymes curated in Swiss-Prot (1 proteins, 1 organisms):
- Fusarium solani subsp. phaseoli (Nectria haematococca): khs, Kievitone hydratase (Q00870; experimental; PMID:1366757, PMID:7655061)

Literature: PMID:7655061, PMID:1366757
